Acetyl-CoA biosynthesis in Listeria monocytogenes serotype 4b (strain F2365)

Class: Metabolic intermediate biosynthesis

Sub-pathway: acetyl-CoA from acetate
Step 1 of 2: Acetate kinase 1, gene ackA1 (LMOf2365_1176), UniProt Q720R2, EC 2.7.2.1
  acetate + ATP = acetyl phosphate + ADP [RHEA:11352]
  Cofactors: Mg(2+), Mn(2+)
  Location: Cytoplasm
  Function: Catalyzes the formation of acetyl phosphate from acetate and ATP. Can also catalyze the reverse reaction.
  Evidence for the pathway: by sequence model
Step 1 of 2: Acetate kinase 2, gene ackA2 (LMOf2365_1603), UniProt Q71Z86, EC 2.7.2.1
  acetate + ATP = acetyl phosphate + ADP [RHEA:11352]
  Cofactors: Mg(2+), Mn(2+)
  Location: Cytoplasm
  Function: Catalyzes the formation of acetyl phosphate from acetate and ATP. Can also catalyze the reverse reaction.
  Evidence for the pathway: by sequence model
